Signalling family: ESAM signalling
Organism: Homo sapiens
Source: CellChatDB v2

Ligand -> receptor pairs (+ joins subunits):
ESAM -> ESAM (cell-cell contact; KEGG: hsa04514; PMID 11279107)

Ligand-side genes: ESAM (Endothelial cell-selective adhesion molecule)
Receptor genes: ESAM (Endothelial cell-selective adhesion molecule)